source (SBML model, repository sybila/biodivine-boolean-models)


Species
- TF_space_MEF2D_complex: symbol csa1541; levels 0-1; GeneID 4209; refseq NM_005920; hgnc 6997; hgnc MEF2D; UniProt Q14814 MEF2D; Ensembl ENSG00000116604; UniProt Q9UBK2 PPARGC1A; GeneID 10891
- TF_space_PPARA_complex: symbol csa1550; levels 0-1; hgnc PPARA; GeneID 5465; refseq NM_001001928; Ensembl ENSG00000186951; UniProt Q07869 PPARA; hgnc 9232; UniProt Q9UBK2 PPARGC1A; GeneID 10891
- TF_space_YY1_complex: symbol csa1552; levels 0-1; hgnc 12856; GeneID 7528; UniProt P25490 YY1; hgnc YY1; Ensembl ENSG00000100811; refseq NM_003403; UniProt Q9UBK2 PPARGC1A; GeneID 10891
- TF_space_NRF1_complex: symbol csa1557; levels 0-1; UniProt Q9UBK2 PPARGC1A; GeneID 10891; hgnc 9237; hgnc PPARGC1A; Ensembl ENSG00000109819; refseq NM_013261; hgnc 7996; hgnc NRF1
- complex_space_V_complex: symbol csa1554; levels 0-1; GO:0005753
- TF_space_NRF2_complex: symbol csa1556; levels 0-1; UniProt Q9UBK2 PPARGC1A; GeneID 10891; hgnc 9237; hgnc PPARGC1A; Ensembl ENSG00000109819; refseq NM_013261; UniProt Q06546 GABPA; hgnc GABPA
- complex_space_II_complex: symbol csa1553; levels 0-1; GO:0045281
- mTORC1_complex: symbol csa1558; levels 0-1; fixed; GO:0031931
- TF_space_MEF2C_complex: symbol csa1542; levels 0-1; GeneID 4208; UniProt Q06413 MEF2C; hgnc 6996; refseq NM_002397; hgnc MEF2C; Ensembl ENSG00000081189; UniProt Q9UBK2 PPARGC1A; GeneID 10891
- complex_space_IV_complex: symbol csa1555; levels 0-1; GO:0045277
- TF_space_ERRa_complex: symbol csa1551; levels 0-1; UniProt Q9UBK2 PPARGC1A; GeneID 10891; hgnc 9237; hgnc PPARGC1A; Ensembl ENSG00000109819; refseq NM_013261; UniProt P11474 ESRRA; refseq NM_004451
- COX6C_rna: symbol sa9807; levels 0-1; hgnc 2285; Ensembl ENSG00000164919; UniProt P09669 COX6C; refseq NM_004374; hgnc COX6C; GeneID 1345
- POLRMT_rna: symbol sa9819; levels 0-1; hgnc POLRMT; UniProt O00411 POLRMT; refseq NM_005035; GeneID 5442; hgnc 9200; Ensembl ENSG00000099821
- SIRT1: symbol sa2106; levels 0-1; fixed; hgnc 14929; GeneID 23411; Ensembl ENSG00000096717; UniProt Q96EB6 SIRT1; refseq NM_012238; hgnc SIRT1
- mitochondrial_space_transport_phenotype: symbol sa9820; levels 0-1; GO:0006839
- MEF2C_nucleus: symbol sa5803; levels 0-1; fixed; GeneID 4208; UniProt Q06413 MEF2C; hgnc 6996; refseq NM_002397; hgnc MEF2C; Ensembl ENSG00000081189
- SNCA: symbol sa9244; levels 0-1; fixed; hgnc 11138; Ensembl ENSG00000145335; hgnc SNCA; refseq NM_000345; UniProt P37840 SNCA; GeneID 6622
- ATP5F1C_rna: symbol sa9801; levels 0-1; hgnc ATP5F1C; hgnc 833; refseq NM_005174; UniProt P36542 ATP5F1C; GeneID 509; Ensembl ENSG00000165629
- mitochondrial_space_biogenesis_phenotype: symbol sa9790; levels 0-1; GO:0007005
- COX7A2_rna: symbol sa9806; levels 0-1; UniProt P14406 COX7A2; GeneID 1347; hgnc 2288; Ensembl ENSG00000112695; hgnc COX7A2; refseq NM_001865
- ATP5MC1_rna: symbol sa9793; levels 0-1; hgnc 841; GeneID 516; UniProt P05496 ATP5MC1; refseq NM_005175; hgnc ATP5MC1; Ensembl ENSG00000159199
- VDAC1_rna: symbol sa9815; levels 0-1; Ensembl ENSG00000213585; hgnc 12669; refseq NM_003374; UniProt P21796 VDAC1; hgnc VDAC1; GeneID 7416
- TOMM20_rna: symbol sa9813; levels 0-1; Ensembl ENSG00000173726; refseq NM_014765; UniProt Q15388 TOMM20; GeneID 9804; hgnc TOMM20; hgnc 20947
- COX5A_rna: symbol sa9811; levels 0-1; Ensembl ENSG00000178741; GeneID 9377; refseq NM_004255; hgnc 2267; UniProt P20674 COX5A; hgnc COX5A
- IDH3B_rna: symbol sa9826; levels 0-1; refseq NM_001258384; Ensembl ENSG00000101365; hgnc IDH3B; UniProt O43837 IDH3B; GeneID 3420; hgnc 5385
- PPARA: symbol sa9688; levels 0-1; fixed; hgnc PPARA; GeneID 5465; refseq NM_001001928; Ensembl ENSG00000186951; UniProt Q07869 PPARA; hgnc 9232
- NAD(+)_simple_molecule: symbol sa11323; levels 0-1; KEGG C00003; cas 53-84-9; Reactome REACT_5381.1; PubChem 5893; CHEBI:15846; HMDB HMDB0000902
- ESRRA: symbol sa9673; levels 0-1; fixed; UniProt P11474 ESRRA; refseq NM_004451; hgnc ESRRA; GeneID 2101; hgnc 3471; Ensembl ENSG00000173153
- UCP2_rna: symbol sa9796; levels 0-1; hgnc 12518; refseq NM_003355; hgnc UCP2; Ensembl ENSG00000175567; GeneID 7351; UniProt P55851 UCP2
- ROS_simple_molecule: symbol sa9245; levels 0-1; fixed; CHEBI:26523
- TFB2M_rna: symbol sa9817; levels 0-1; hgnc TFB2M; GeneID 64216; UniProt Q9H5Q4 TFB2M; hgnc 18559; refseq NM_022366; Ensembl ENSG00000162851
- PPARGC1A_rna: symbol sa9692; levels 0-1; UniProt Q9UBK2 PPARGC1A; GeneID 10891; hgnc 9237; hgnc PPARGC1A; Ensembl ENSG00000109819; refseq NM_013261
- CYCS_rna: symbol sa9802; levels 0-1; hgnc 19986; UniProt P99999 CYCS; GeneID 54205; hgnc CYCS; Ensembl ENSG00000172115; refseq NM_018947
- NRF1: symbol sa9680; levels 0-1; fixed; hgnc 7996; hgnc NRF1; GeneID 4899; refseq NM_001040110; UniProt Q16656 NRF1; Ensembl ENSG00000106459
- SDHD_rna: symbol sa9798; levels 0-1; GeneID 6392; UniProt O14521 SDHD; hgnc SDHD; refseq NM_003002; Ensembl ENSG00000204370; hgnc 10683
- fatty_space_acid_space_oxidation_phenotype: symbol sa9788; levels 0-1; GO:0019395
- RNS_simple_molecule: symbol sa9247; levels 0-1; fixed; CHEBI:62764
- autophagy_phenotype: symbol sa9690; levels 0-1; fixed; GO:0006914
- mitochondrial_space_transcription_phenotype: symbol sa9821; levels 0-1; GO:0006390
- SDHB_rna: symbol sa9800; levels 0-1; GeneID 6390; refseq NM_003000; hgnc SDHB; UniProt P21912 SDHB; hgnc 10681; Ensembl ENSG00000117118
- COX5B_rna: symbol sa9810; levels 0-1; refseq NM_001862; GeneID 1329; hgnc 2269; hgnc COX5B; UniProt P10606 COX5B; Ensembl ENSG00000135940
- IDH3G_rna: symbol sa9827; levels 0-1; hgnc 5386; hgnc IDH3G; Ensembl ENSG00000067829; refseq NM_004135; UniProt P51553 IDH3G; GeneID 3421
- COX8A_rna: symbol sa9803; levels 0-1; UniProt P10176 COX8A; GeneID 1351; refseq NM_004074; hgnc COX8A; hgnc 2294; Ensembl ENSG00000176340
- MEF2C_nucleus: symbol sa9243; levels 0-1; GeneID 4208; UniProt Q06413 MEF2C; hgnc 6996; refseq NM_002397; hgnc MEF2C; Ensembl ENSG00000081189
- TFAM_rna: symbol sa9818; levels 0-1; refseq NM_003201; hgnc 11741; hgnc TFAM; UniProt Q00059 TFAM; Ensembl ENSG00000108064; GeneID 7019
- PPARGC1A_acetylated_phosphorylated_phosphorylated: symbol sa2105; levels 0-1; UniProt Q9UBK2 PPARGC1A; GeneID 10891; hgnc 9237; hgnc PPARGC1A; Ensembl ENSG00000109819; refseq NM_013261
- SDHC_rna: symbol sa9799; levels 0-1; GeneID 6391; refseq NM_003001; hgnc SDHC; hgnc 10682; Ensembl ENSG00000143252; UniProt Q99643 SDHC
- YY1: symbol sa9822; levels 0-1; fixed; hgnc 12856; GeneID 7528; UniProt P25490 YY1; hgnc YY1; Ensembl ENSG00000100811; refseq NM_003403
- NO_simple_molecule: symbol sa9246; levels 0-1; fixed; HMDB HMDB0003378; cas 10102-43-9; KEGG C00533; CHEBI:16480; PubChem 145068
- MEF2D: symbol sa9691; levels 0-1; GeneID 4209; refseq NM_005920; hgnc 6997; hgnc MEF2D; UniProt Q14814 MEF2D; Ensembl ENSG00000116604
- NDUFS8_rna: symbol sa9794; levels 0-1; hgnc NDUFS8; Ensembl ENSG00000110717; refseq NM_002496; GeneID 4728; UniProt O00217 NDUFS8; hgnc 7715
- COX7C_rna: symbol sa9804; levels 0-1; UniProt P15954 COX7C; GeneID 1350; refseq NM_001867; hgnc COX7C; Ensembl ENSG00000127184; hgnc 2292
- IDH3A_rna: symbol sa9795; levels 0-1; Ensembl ENSG00000166411; GeneID 3419; UniProt P50213 IDH3A; hgnc IDH3A; refseq NM_005530; hgnc 5384
- COX4I1_rna: symbol sa9812; levels 0-1; hgnc 2265; GeneID 1327; refseq NM_001861; Ensembl ENSG00000131143; hgnc COX4I1; UniProt P13073 COX4I1
- SURF1_rna: symbol sa9814; levels 0-1; Ensembl ENSG00000148290; UniProt Q15526 SURF1; hgnc SURF1; hgnc 11474; refseq NM_003172; GeneID 6834
- CDK5: symbol sa9693; levels 0-1; fixed; hgnc CDK5; hgnc 1774; Ensembl ENSG00000164885; GeneID 1020; UniProt Q00535 CDK5; refseq NM_001164410
- COX7B_rna: symbol sa9805; levels 0-1; GeneID 1349; UniProt P24311 COX7B; Ensembl ENSG00000131174; hgnc COX7B; hgnc 2291; refseq NM_001866
- COX6A1_rna: symbol sa9809; levels 0-1; GeneID 1337; hgnc 2277; hgnc COX6A1; refseq NM_004373; Ensembl ENSG00000111775; UniProt P12074 COX6A1
- NAD_space_depletion_phenotype: symbol sa11325; levels 0-1; fixed; GO:0019677
- KAT2A: symbol sa10060; levels 0-1; fixed; UniProt Q92830 KAT2A; hgnc 4201; hgnc KAT2A; GeneID 2648; Ensembl ENSG00000108773; refseq NM_021078
- COX6B1_rna: symbol sa9808; levels 0-1; UniProt P14854 COX6B1; Ensembl ENSG00000126267; hgnc COX6B1; GeneID 1340; hgnc 2280; refseq NM_001863
- acetyl-CoA_simple_molecule: symbol sa11324; levels 0-1; fixed; CHEBI:15351; Reactome REACT_2630.1; HMDB HMDB0001206; PubChem 444493; cas 72-89-9; KEGG C00024
- ATP5F1B_rna: symbol sa9797; levels 0-1; Ensembl ENSG00000110955; hgnc 830; refseq NM_001686; GeneID 506; UniProt P06576 ATP5F1B; hgnc ATP5F1B
- GABPA: symbol sa9676; levels 0-1; fixed; UniProt Q06546 GABPA; hgnc GABPA; Ensembl ENSG00000154727; GeneID 2551; hgnc 4071; refseq NM_002040
- PPARGC1A_phosphorylated_phosphorylated: symbol sa9681; levels 0-1; UniProt Q9UBK2 PPARGC1A; GeneID 10891; hgnc 9237; hgnc PPARGC1A; Ensembl ENSG00000109819; refseq NM_013261
- SIRT3_rna: symbol sa9789; levels 0-1; GeneID 23410; hgnc SIRT3; UniProt Q9NTG7 SIRT3; hgnc 14931; refseq NM_001017524; Ensembl ENSG00000142082
- MEF2C_nucleus: symbol sa9242; levels 0-1; GeneID 4208; UniProt Q06413 MEF2C; hgnc 6996; refseq NM_002397; hgnc MEF2C; Ensembl ENSG00000081189
- TFB1M_rna: symbol sa9816; levels 0-1; hgnc TFB1M; GeneID 51106; hgnc 17037; Ensembl ENSG00000029639; UniProt Q8WVM0 TFB1M; refseq NM_001350501
- MEF2D_phosphorylated: symbol sa9689; levels 0-1; GeneID 4209; refseq NM_005920; hgnc 6997; hgnc MEF2D; UniProt Q14814 MEF2D; Ensembl ENSG00000116604

Logical rules
- TF_space_MEF2D_complex: level 1 if sa9681 = 1 and sa9691 = 1; otherwise 0
   inputs: PPARGC1A_phosphorylated_phosphorylated (activates), MEF2D (activates)
   PMID 18391175
- TF_space_PPARA_complex: level 1 if sa9681 = 1 and sa9688 = 1; otherwise 0
   inputs: PPARGC1A_phosphorylated_phosphorylated (activates), PPARA (activates)
   PMID 17108241, PMID 18292238, PMID 19773550, PMID 18707016, PMID 17306620, PMID 12189208
- TF_space_YY1_complex: level 1 if sa9681 = 1 and sa9822 = 1 and csa1558 = 1; otherwise 0
   inputs: PPARGC1A_phosphorylated_phosphorylated (activates), YY1 (activates), mTORC1_complex (activates)
   PMID 18046414
- TF_space_NRF1_complex: level 1 if sa9681 = 1 and sa9680 = 1; otherwise 0
   inputs: PPARGC1A_phosphorylated_phosphorylated (activates), NRF1 (activates)
   PMID 18391175
- complex_space_V_complex: level 1 if sa9797 = 1 or sa9801 = 1; otherwise 0
   inputs: ATP5F1B_rna (activates), ATP5F1C_rna (activates)
   PMID 12031478, PMID 12031478
- TF_space_NRF2_complex: level 1 if sa9681 = 1 and sa9676 = 1; otherwise 0
   inputs: PPARGC1A_phosphorylated_phosphorylated (activates), GABPA (activates)
   PMID 12031478
- complex_space_II_complex: level 1 if sa9799 = 1 or sa9798 = 1 or sa9800 = 1; otherwise 0
   inputs: SDHC_rna (activates), SDHD_rna (activates), SDHB_rna (activates)
   PMID 12031478, PMID 12031478, PMID 12031478
- TF_space_MEF2C_complex: level 1 if sa9681 = 1 and sa5803 = 1; otherwise 0
   inputs: PPARGC1A_phosphorylated_phosphorylated (activates), MEF2C_nucleus (sa5803) (activates)
   PMID 11274399
- complex_space_IV_complex: level 1 if sa9809 = 1 or sa9806 = 1 or sa9808 = 1 or sa9805 = 1 or sa9807 = 1 or sa9811 = 1 or sa9804 = 1 or sa9803 = 1 or sa9811 = 1 or sa9812 = 1 or sa9810 = 1; otherwise 0
   inputs: COX6A1_rna (activates), COX7A2_rna (activates), COX6B1_rna (activates), COX7B_rna (activates), COX6C_rna (activates), COX5A_rna (activates), COX7C_rna (activates), COX8A_rna (activates), COX4I1_rna (activates), COX5B_rna (activates)
   PMID 18077450, PMID 18077450, PMID 18077450, PMID 18077450, PMID 18077450, PMID 18046414
- TF_space_ERRa_complex: level 1 if sa9681 = 1 and sa9673 = 1; otherwise 0
   inputs: PPARGC1A_phosphorylated_phosphorylated (activates), ESRRA (activates)
   PMID 20661474, PMID 21454513, PMID 21658599
- COX6C_rna: level 1 if csa1556 = 1 or csa1557 = 1; otherwise 0
   inputs: TF_space_NRF2_complex (activates), TF_space_NRF1_complex (activates)
   PMID 16126350, PMID 18077450
- POLRMT_rna: level 1 if csa1557 = 1; otherwise 0
   inputs: TF_space_NRF1_complex (activates)
   PMID 18391175
- mitochondrial_space_transport_phenotype: level 1 if sa9815 = 1 or sa9814 = 1 or sa9813 = 1; otherwise 0
   inputs: VDAC1_rna (activates), SURF1_rna (activates), TOMM20_rna (activates)
   PMID 18077450, PMID 18077450, PMID 18077450
- ATP5F1C_rna: level 1 if csa1557 = 1; otherwise 0
   inputs: TF_space_NRF1_complex (activates)
   PMID 12031478
- mitochondrial_space_biogenesis_phenotype: level 1 if csa1554 = 1 or sa9789 = 1 or csa1553 = 1 or sa9802 = 1 or csa1555 = 1 or sa9802 = 1 or sa9681 = 1; otherwise 0
   inputs: complex_space_V_complex (activates), SIRT3_rna (activates), complex_space_II_complex (activates), CYCS_rna (activates), complex_space_IV_complex (activates), PPARGC1A_phosphorylated_phosphorylated (activates)
   PMID 12031478, PMID 20661474, PMID 12031478, PMID 18046414, PMID 21179059, PMID 12031478
- COX7A2_rna: level 1 if csa1557 = 1 or csa1556 = 1; otherwise 0
   inputs: TF_space_NRF1_complex (activates), TF_space_NRF2_complex (activates)
   PMID 18077450, PMID 16126350
- ATP5MC1_rna: level 1 if csa1552 = 1; otherwise 0
   inputs: TF_space_YY1_complex (activates)
   PMID 18046414
- VDAC1_rna: level 1 if csa1557 = 1; otherwise 0
   inputs: TF_space_NRF1_complex (activates)
   PMID 18077450
- TOMM20_rna: level 1 if csa1557 = 1; otherwise 0
   inputs: TF_space_NRF1_complex (activates)
   PMID 18077450
- COX5A_rna: level 1 if csa1556 = 1 or csa1557 = 1 or csa1552 = 1; otherwise 0
   inputs: TF_space_NRF2_complex (activates), TF_space_NRF1_complex (activates), TF_space_YY1_complex (activates)
   PMID 16126350, PMID 18077450, PMID 18046414
- IDH3B_rna: level 1 if csa1552 = 1; otherwise 0
   inputs: TF_space_YY1_complex (activates)
   PMID 18046414
- NAD(+)_simple_molecule: level 1 if sa11325 = 0; otherwise 0
   inputs: NAD_space_depletion_phenotype (inhibits)
   PMID 25881554, PMID 24093018, PMID 21390294
- UCP2_rna: level 1 if csa1552 = 1; otherwise 0
   inputs: TF_space_YY1_complex (activates)
   PMID 18046414
- TFB2M_rna: level 1 if csa1557 = 1; otherwise 0
   inputs: TF_space_NRF1_complex (activates)
   PMID 18077450, PMID 18391175
- PPARGC1A_rna: level 1 if csa1542 = 1; otherwise 0
   inputs: TF_space_MEF2C_complex (activates)
   PMID 24290359
- CYCS_rna: level 1 if csa1557 = 1 or csa1552 = 1; otherwise 0
   inputs: TF_space_NRF1_complex (activates), TF_space_YY1_complex (activates)
   PMID 12031478, PMID 18046414
- SDHD_rna: level 1 if csa1557 = 1 or csa1556 = 1; otherwise 0
   inputs: TF_space_NRF1_complex (activates), TF_space_NRF2_complex (activates)
   PMID 12031478, PMID 12031478
- fatty_space_acid_space_oxidation_phenotype: level 1 if csa1550 = 1 or csa1551 = 1; otherwise 0
   inputs: TF_space_PPARA_complex (activates), TF_space_ERRa_complex (activates)
   PMID 12031478, PMID 27299292, PMID 12031478
- mitochondrial_space_transcription_phenotype: level 1 if sa9817 = 1 or sa9816 = 1 or sa9819 = 1 or sa9818 = 1; otherwise 0
   inputs: TFB2M_rna (activates), TFB1M_rna (activates), POLRMT_rna (activates), TFAM_rna (activates)
   PMID 18391175, PMID 18391175, PMID 18391175, PMID 18391175
- SDHB_rna: level 1 if csa1556 = 1 or csa1556 = 1 or csa1557 = 1; otherwise 0
   inputs: TF_space_NRF2_complex (activates), TF_space_NRF1_complex (activates)
   PMID 12031478, PMID 12031478, PMID 12031478
- COX5B_rna: level 1 if csa1557 = 1 or csa1556 = 1; otherwise 0
   inputs: TF_space_NRF1_complex (activates), TF_space_NRF2_complex (activates)
   PMID 18077450, PMID 16126350
- IDH3G_rna: level 1 if csa1552 = 1; otherwise 0
   inputs: TF_space_YY1_complex (activates)
   PMID 18046414
- COX8A_rna: level 1 if csa1557 = 1 or csa1556 = 1; otherwise 0
   inputs: TF_space_NRF1_complex (activates), TF_space_NRF2_complex (activates)
   PMID 18077450, PMID 16126350
- MEF2C_nucleus (sa9243): level 1 if (sa9244 = 1 or sa9247 = 1 or sa9246 = 1) and sa5803 = 1; otherwise 0
   inputs: MEF2C_nucleus (sa5803) (activates), SNCA (activates), RNS_simple_molecule (activates), NO_simple_molecule (activates)
   PMID 24290359
- TFAM_rna: level 1 if csa1557 = 1; otherwise 0
   inputs: TF_space_NRF1_complex (activates)
   PMID 18391175
- PPARGC1A_acetylated_phosphorylated_phosphorylated: level 1 if sa9681 = 1 and sa11324 = 1 and sa10060 = 1; otherwise 0
   inputs: PPARGC1A_phosphorylated_phosphorylated (activates), acetyl-CoA_simple_molecule (activates), KAT2A (activates)
   PMID 21289221, PMID 17347648, PMID 21888529, PMID 19542216
- SDHC_rna: level 1 if csa1556 = 1 or csa1556 = 1 or csa1557 = 1; otherwise 0
   inputs: TF_space_NRF2_complex (activates), TF_space_NRF1_complex (activates)
   PMID 12031478, PMID 12031478, PMID 12031478
- MEF2D: level 1 if sa9690 = 1; otherwise 0
   inputs: autophagy_phenotype (activates)
   PMID 19119233
- NDUFS8_rna: level 1 if csa1552 = 1; otherwise 0
   inputs: TF_space_YY1_complex (activates)
   PMID 18046414
- COX7C_rna: level 1 if csa1556 = 1 or csa1557 = 1; otherwise 0
   inputs: TF_space_NRF2_complex (activates), TF_space_NRF1_complex (activates)
   PMID 16126350, PMID 18077450
- IDH3A_rna: level 1 if csa1552 = 1; otherwise 0
   inputs: TF_space_YY1_complex (activates)
   PMID 18046414
- COX4I1_rna: level 1 if csa1556 = 1 or csa1557 = 1; otherwise 0
   inputs: TF_space_NRF2_complex (activates), TF_space_NRF1_complex (activates)
   PMID 16126350, PMID 18077450
- SURF1_rna: level 1 if csa1557 = 1; otherwise 0
   inputs: TF_space_NRF1_complex (activates)
   PMID 18077450
- COX7B_rna: level 1 if csa1557 = 1 or csa1556 = 1; otherwise 0
   inputs: TF_space_NRF1_complex (activates), TF_space_NRF2_complex (activates)
   PMID 18077450, PMID 16126350
- COX6A1_rna: level 1 if csa1557 = 1 or csa1556 = 1; otherwise 0
   inputs: TF_space_NRF1_complex (activates), TF_space_NRF2_complex (activates)
   PMID 18077450, PMID 16126350
- COX6B1_rna: level 1 if csa1556 = 1 or csa1557 = 1; otherwise 0
   inputs: TF_space_NRF2_complex (activates), TF_space_NRF1_complex (activates)
   PMID 16126350, PMID 18077450
- ATP5F1B_rna: level 1 if csa1556 = 1; otherwise 0
   inputs: TF_space_NRF2_complex (activates)
   PMID 12031478
- PPARGC1A_phosphorylated_phosphorylated: level 1 if sa2105 = 1 and sa11323 = 1 and sa2106 = 1 or sa9673 = 0; otherwise 0
   inputs: PPARGC1A_acetylated_phosphorylated_phosphorylated (activates), NAD(+)_simple_molecule (activates), SIRT1 (activates), ESRRA (inhibits)
   PMID 15716268, PMID 17347648, PMID 21888529, PMID 19542216, PMID 24093018, PMID 21658599
- SIRT3_rna: level 1 if csa1551 = 1; otherwise 0
   inputs: TF_space_ERRa_complex (activates)
   PMID 20661474, PMID 21658599
- MEF2C_nucleus (sa9242): level 1 if (sa9244 = 1 or sa9245 = 1) and sa5803 = 1; otherwise 0
   inputs: MEF2C_nucleus (sa5803) (activates), SNCA (activates), ROS_simple_molecule (activates)
   PMID 24290359
- TFB1M_rna: level 1 if csa1557 = 1; otherwise 0
   inputs: TF_space_NRF1_complex (activates)
   PMID 18077450, PMID 18391175
- MEF2D_phosphorylated: level 1 if sa9691 = 1 and sa9693 = 1; otherwise 0
   inputs: MEF2D (activates), CDK5 (activates)
   PMID 16407541, PMID 22661957